Organism: Cordyceps militaris (strain CM01) (Caterpillar fungus)

Member: Nonribosomal peptide synthetase cm3A, gene cm3A, UniProt G3J456, EC 6.3.2.-
  Function: Nonribosomal peptide synthetase; part of the gene cluster that mediates the biosynthesis of beauveriolides I and III, cyclodepsipeptides acting as inhibitors of the acyl-CoA:cholesterol acyltransferase (PubMed:31926180). The HR-PKS cm3B initiates the biosynthesis of beauveriolides by iteratively catalyzing the formation of the linear polyketide chain (Probable). The ATP-dependent acetyl-CoA ligase cm3D converts the polyketide carboxylic acid to a CoA thioester which id shuttled to the first T domain in the NRPS cm3A by the acetyltransferase cm3C (Probable). Cm3A contains 13 domains and assembles the polyketide chain, L-phenylalanine, L-alanine, and D-leucine (or D-allo-isoleucine) to form beauveriolide I (or beauveriolide III). The production of both beauveriolides I and III suggests the substrate adaptability of cm3B, using different amino acids as substrates (Probable).
  Evidence for the pathway: experimental (PMID:31926180)
Member: Highly reducing polyketide synthase cm3B, gene cm3B, UniProt G3J453, EC 2.3.1.-
  Function: Highly reducing polyketide synthase; part of the gene cluster that mediates the biosynthesis of beauveriolides I and III, cyclodepsipeptides acting as inhibitors of the acyl-CoA:cholesterol acyltransferase (PubMed:31926180). The HR-PKS cm3B initiates the biosynthesis of beauveriolides by iteratively catalyzing the formation of the linear polyketide chain (Probable). The ATP-dependent acetyl-CoA ligase cm3D converts the polyketide carboxylic acid to a CoA thioester which id shuttled to the first T domain in the NRPS cm3A by the acetyltransferase cm3C (Probable). Cm3A contains 13 domains and assembles the polyketide chain, L-phenylalanine, L-alanine, and D-leucine (or D-allo-isoleucine) to form beauveriolide I (or beauveriolide III). The production of both beauveriolides I and III suggests the substrate adaptability of cm3B, using different amino acids as substrates (Probable).
  Evidence for the pathway: experimental (PMID:31926180)
Member: Acyl-CoA ligase cm3C, gene cm3C, UniProt G3J455, EC 6.2.1.-
  Function: Acyl-CoA ligase; part of the gene cluster that mediates the biosynthesis of beauveriolides I and III, cyclodepsipeptides acting as inhibitors of the acyl-CoA:cholesterol acyltransferase (PubMed:31926180). The HR-PKS cm3B initiates the biosynthesis of beauveriolides by iteratively catalyzing the formation of the linear polyketide chain (Probable). The ATP-dependent acetyl-CoA ligase cm3D converts the polyketide carboxylic acid to a CoA thioester which id shuttled to the first T domain in the NRPS cm3A by the acetyltransferase cm3C (Probable). Cm3A contains 13 domains and assembles the polyketide chain, L-phenylalanine, L-alanine, and D-leucine (or D-allo-isoleucine) to form beauveriolide I (or beauveriolide III). The production of both beauveriolides I and III suggests the substrate adaptability of cm3B, using different amino acids as substrates (Probable).
  Evidence for the pathway: experimental (PMID:31926180)
Member: Acyltransferase cm3D, gene cm3D, UniProt G3J454, EC 2.3.1.-
  Function: Acyltransferase; part of the gene cluster that mediates the biosynthesis of beauveriolides I and III, cyclodepsipeptides acting as inhibitors of the acyl-CoA:cholesterol acyltransferase (PubMed:31926180). The HR-PKS cm3B initiates the biosynthesis of beauveriolides by iteratively catalyzing the formation of the linear polyketide chain (Probable). The ATP-dependent acetyl-CoA ligase cm3D converts the polyketide carboxylic acid to a CoA thioester which id shuttled to the first T domain in the NRPS cm3A by the acetyltransferase cm3C (Probable). Cm3A contains 13 domains and assembles the polyketide chain, L-phenylalanine, L-alanine, and D-leucine (or D-allo-isoleucine) to form beauveriolide I (or beauveriolide III). The production of both beauveriolides I and III suggests the substrate adaptability of cm3B, using different amino acids as substrates (Probable).
  Evidence for the pathway: experimental (PMID:31926180)
Member: Oxidoreductase cns1, gene cns1, UniProt G3JF08, EC 1.-.-.-
  Location: Lipid droplet
  Function: Oxidoreductase; part of the gene cluster that mediates the biosynthesis of cordycepin (COR) and pentostatin (PTN), two adenosine analogs with related bioactivity profiles as both mimic adenosine and can inhibit some of the processes that are adenosine dependent (PubMed:29056419, PubMed:37987892). Within the pathway, cns1 catalyzes the last step by converting the cns2 product 2'-carbonyl-3'-deoxyadenosine (2'-C-3'-dA) into cordycepin (3'-deoxyadenosine) (PubMed:29056419). The first step of cordycepin biosynthesis involves hydroxyl phosphorylation of the 3'-OH position on adenosine to produce adenosine-3'-monophosphate (3'-AMP), catalyzed by kinase activity of cns3. Next, 3'-AMP is dephosphorylated to 2'-carbonyl-3'-deoxyadenosine by cns2, which is finally converted to cordycepin by the oxidoreductase cns1. Pentostatin production is mediated by the ATP phosphoribosyltransferase activity of cns3 on adenosine to inhibit the activity of adenosine deaminase (ADA) to prevent COR deamination to 3'-deoxyinosine (3'-dI) (PubMed:29056419).
  Evidence for the pathway: curator inference (PMID:29056419)
Member: Metal-dependent phosphohydrolase cns2, gene cns2, UniProt G3JF09, EC 3.1.3.-
  Location: Lipid droplet
  Function: Metal-dependent phosphohydrolase; part of the gene cluster that mediates the biosynthesis of cordycepin (COR) and pentostatin (PTN), two adenosine analogs with related bioactivity profiles as both mimic adenosine and can inhibit some of the processes that are adenosine dependent (PubMed:29056419, PubMed:37987892). Within the pathway, cns2 catalyzes dephosphorylation of 3'-AMP to produce 2'-carbonyl-3'-deoxyadenosine (2'-C-3'-dA) (PubMed:29056419). The first step of cordycepin biosynthesis involves hydroxyl phosphorylation of the 3'-OH position on adenosine to produce adenosine-3'-monophosphate (3'-AMP), catalyzed by kinase activity of cns3. Next, 3'-AMP is dephosphorylated to 2'-carbonyl-3'-deoxyadenosine by cns2, which is finally converted to cordycepin (3'-deoxyadenosine) by the oxidoreductase cns1 (PubMed:29056419).
  Evidence for the pathway: curator inference (PMID:29056419)
Member: Bifunctional cordycepin biosynthesis cluster protein 3, gene cns3, UniProt G3JF10, EC 2.7.1.-, 2.4.2.-
  Function: Nucleoside/nucleotide kinase; part of the gene cluster that mediates the biosynthesis of cordycepin (COR) and pentostatin (PTN), two adenosine analogs with related bioactivity profiles as both mimic adenosine and can inhibit some of the processes that are adenosine dependent (PubMed:29056419, PubMed:37987892). Within the pathway, cns3 catalyzes both the first step of cordycepin biosynthesis by phosphorylating adenosine into 3'-AMP via its kinase activity and the conversion of adenosine into pentostatin via its ATP phosphoribosyltransferase activity (PubMed:29056419). The first step of cordycepin biosynthesis involves hydroxyl phosphorylation of the 3'-OH position on adenosine to produce adenosine-3'-monophosphate (3'-AMP), catalyzed by kinase activity of cns3. Next, 3'-AMP is dephosphorylated to 2'-carbonyl-3'-deoxyadenosine (2'-C-3'-dA) by cns2, which is finally converted to cordycepin (3'-deoxyadenosine) by the oxidoreductase cns1 (PubMed:29056419).
  Evidence for the pathway: curator inference (PMID:29056419)
Member: Highly reducing polyketide synthase milA, gene milA, UniProt G3JUI8, EC 2.3.1.-
  10 malonyl-CoA + acetyl-CoA + 3 AH2 + 8 NADPH + 18 H(+) => cordypyrone A + 3 A + 10 CO2 + 8 NADP(+) + 11 CoA + 8 H2O [RHEA:71139] PMID:34548637
  Cofactors: pantetheine 4'-phosphate
  Evidence for the pathway: experimental (PMID:34548637)
Member: Trans-enoyl reductase milB, gene milB, UniProt G3JUI7, EC 1.-.-.-
  10 malonyl-CoA + acetyl-CoA + 3 AH2 + 8 NADPH + 18 H(+) => cordypyrone A + 3 A + 10 CO2 + 8 NADP(+) + 11 CoA + 8 H2O [RHEA:71139] PMID:34548637
  Function: Trans-enoyl reductase; part of the gene cluster that mediates the biosynthesis of cordypyrones A and B, 2 pyrones that show modest activities against pathogenic bacteria including methicillin-resistant Staphylococcus aureus (MRSA), Mycobacterium tuberculosis and Bacillus cereus (PubMed:34548637). The HR-PKS milA catalyzes the formation of cordypyrones A via condensation of one acetate with 10 malonate units (PubMed:34548637). Since milA lacks an enoyl reductase domain, the 2 beta-keto processing domains DH and KR of milA collaborate with the trans-enoyl reductase milB to catalyze the different levels of reduction (PubMed:34548637). The cytochrome P450 monooxygenase milC then hydroxylates the C-22 of cordypyrones A to yield cordypyrones B (PubMed:34548637).
  Evidence for the pathway: experimental (PMID:34548637)
Member: Cytochrome P450 monooxygenase milC, gene milC, UniProt G3JUI6, EC 1.-.-.-
  cordypyrone A + reduced [NADPH--hemoprotein reductase] + O2 => cordypyrone B + oxidized [NADPH--hemoprotein reductase] + H2O + H(+) [RHEA:71079] PMID:34548637
  Cofactors: heme
  Location: Membrane; Single-pass membrane protein
  Function: Cytochrome P450 monooxygenase; part of the gene cluster that mediates the biosynthesis of cordypyrones A and B, 2 pyrones that show modest activities against pathogenic bacteria including methicillin-resistant Staphylococcus aureus (MRSA), Mycobacterium tuberculosis and Bacillus cereus (PubMed:34548637). The HR-PKS milA catalyzes the formation of cordypyrones A via condensation of one acetate with 10 malonate units (PubMed:34548637). Since milA lacks an enoyl reductase domain, the 2 beta-keto processing domains DH and KR of milA collaborate with the trans-enoyl reductase milB to catalyze the different levels of reduction (PubMed:34548637). The cytochrome P450 monooxygenase milC then hydroxylates the C-22 of cordypyrones A to yield cordypyrones B (PubMed:34548637).
  Evidence for the pathway: experimental (PMID:22112802)

Pathway: Secondary metabolite biosynthesis in Cordyceps militaris (strain CM01) (Caterpillar fungus).
